MNXR139840: reaction in the MetaNetX namespace

Reaction: NADH + H(+) + (3E)-3-[(1R,5R,6S)-5-hydroxy-7-oxabicyclo[4.1.0]heptan-2-ylidene]pyruvate = 3-[(1R,2S,5R,6S)-5-hydroxy-7-oxabicyclo[4.1.0]heptan-2-yl]pyruvate + NAD(+)
Mass and charge balanced.
Compounds:
- NADH (MNXM10; chebi:57945), C21H27N7O14P2, charge -2, SMILES NC(=O)C1=CN([C@@H]2O[C@H](COP(=O)([O-])OP(=O)([O-])OC[C@H]3O[C@@H](N4C=NC5=C4N=CN=C5N)[C@H](O)[C@@H]3O)[C@@H](O)[C@H]2O)C=CC1
- H(+) (MNXM1; mnx:PROTON), H, charge 1, SMILES [H+]
- (3E)-3-[(1R,5R,6S)-5-hydroxy-7-oxabicyclo[4.1.0]heptan-2-ylidene]pyruvate (MNXM722914; chebi:84356), C9H9O5, charge -1, SMILES O=C([O-])C(=O)/C=C1\CC[C@@H](O)[C@@H]2O[C@H]12
- 3-[(1R,2S,5R,6S)-5-hydroxy-7-oxabicyclo[4.1.0]heptan-2-yl]pyruvate (MNXM722936; chebi:84357), C9H11O5, charge -1, SMILES O=C([O-])C(=O)C[C@@H]1CC[C@@H](O)[C@@H]2O[C@H]12
- NAD(+) (MNXM8; chebi:57540), C21H26N7O14P2, charge -1, SMILES NC(=O)C1=CC=C[N+]([C@@H]2O[C@H](COP(=O)([O-])OP(=O)([O-])OC[C@H]3O[C@@H](N4C=NC5=C4N=CN=C5N)[C@H](O)[C@@H]3O)[C@@H](O)[C@H]2O)=C1

The same reaction in each source database:
- KEGG R11067: (3E)-3-[(1R,5R,6S)-5-Hydroxy-7-oxabicyclo[4.1.0]heptan-2-ylidene]-2-oxopropanoate + NADH + H+ <=> 3-[(1R,2S,5R,6S)-5-Hydroxy-7-oxabicyclo[4.1.0]heptan-2-yl]-2-oxopropanoate + NAD+
